Mtrf1l (MGI:MGI:1918830)
Organism: Mus musculus
Type: Gene Ontology causal activity model

Other statements:
- Mtrf1l (located in mitochondrion) [high throughput direct assay: PMID 18614015]